Sucrose (part 2 of 2)
Rattus norvegicus, Comparative Toxicogenomics Database, MeSH D013395

- oxymatrine inhibits the reaction [[Dietary Fats co-treated with Sucrose] results in decreased AMP-activated protein kinase activity], in Liver (PMID 39746502)
- [methylmercuric chloride affects carbohydrate metabolic process] which results in increased abundance of Sucrose, in Feces (PMID 31918252)
- [Dietary Fats co-treated with Sucrose] results in decreased catalase activity, in Kidney (PMID 39986364)
- [[Dietary Fats co-treated with Sucrose] results in decreased catalase activity] which results in decreased activity of CAT protein, in Kidney (PMID 39986364)
- gamma-sitosterol inhibits the reaction [[Dietary Fats co-treated with Sucrose] results in decreased catalase activity], in Kidney (PMID 39986364)
- gamma-sitosterol inhibits the reaction [[[Dietary Fats co-treated with Sucrose] results in decreased catalase activity] which results in decreased activity of CAT protein], in Kidney (PMID 39986364)
- Metformin inhibits the reaction [[Dietary Fats co-treated with Sucrose] results in decreased catalase activity], in Kidney (PMID 39986364)
- Metformin inhibits the reaction [[[Dietary Fats co-treated with Sucrose] results in decreased catalase activity] which results in decreased activity of CAT protein], in Kidney (PMID 39986364)
- Biological Products inhibits the reaction [[Dietary Fats co-treated with Sucrose] results in increased cholesterol biosynthetic process], in Serum (PMID 31175915)
- [Dietary Fats co-treated with Sucrose] affects cholesterol biosynthetic process, in Serum (PMID 30461321)
- [Dietary Fats co-treated with Sucrose] results in increased cholesterol biosynthetic process, in Serum (PMID 31175915)
- gamma-sitosterol inhibits the reaction [[Dietary Fats co-treated with Sucrose] affects cholesterol biosynthetic process], in Serum (PMID 30461321)
- Silymarin inhibits the reaction [[Dietary Fats co-treated with Sucrose] results in increased cholesterol biosynthetic process], in Serum (PMID 31175915)
- [Dietary Fats co-treated with Sucrose] affects cholesterol metabolic process, in Serum (PMID 39746502, 39986364)
- [[Dietary Fats co-treated with Sucrose] affects cholesterol metabolic process] which results in decreased abundance of Cholesterol, HDL, in Serum (PMID 39746502)
- [[Dietary Fats co-treated with Sucrose] affects cholesterol metabolic process] which results in increased abundance of Cholesterol, in Serum (PMID 39746502, 39986364)
- [[Dietary Fats co-treated with Sucrose] affects cholesterol metabolic process] which results in increased abundance of Cholesterol, LDL, in Serum (PMID 39746502)
- gamma-sitosterol inhibits the reaction [[[Dietary Fats co-treated with Sucrose] affects cholesterol metabolic process] which results in increased abundance of Cholesterol], in Serum (PMID 39986364)
- Metformin inhibits the reaction [[[Dietary Fats co-treated with Sucrose] affects cholesterol metabolic process] which results in increased abundance of Cholesterol], in Serum (PMID 39986364)
- Copper inhibits the reaction [[Sucrose co-treated with Copper deficiency] results in increased detection of oxidative stress], in Fetus (PMID 24593922)
- [Dietary Fats co-treated with Sucrose] results in increased detection of oxidative stress, in Kidney (PMID 39986364)
- [[Dietary Fats co-treated with Sucrose] results in increased detection of oxidative stress] which results in increased abundance of Lipid Peroxides, in Kidney (PMID 39986364)
- [[Dietary Fats co-treated with Sucrose] results in increased detection of oxidative stress] which results in increased abundance of Malondialdehyde, in Kidney (PMID 39986364)
- [[Dietary Fats co-treated with Sucrose] results in increased detection of oxidative stress] which results in increased abundance of Thiobarbituric Acid Reactive Substances, in Kidney (PMID 39986364)
- gamma-sitosterol inhibits the reaction [[[Dietary Fats co-treated with Sucrose] results in increased detection of oxidative stress] which results in increased abundance of Lipid Peroxides], in Kidney (PMID 39986364)
- gamma-sitosterol inhibits the reaction [[[Dietary Fats co-treated with Sucrose] results in increased detection of oxidative stress] which results in increased abundance of Malondialdehyde], in Kidney (PMID 39986364)
- gamma-sitosterol inhibits the reaction [[[Dietary Fats co-treated with Sucrose] results in increased detection of oxidative stress] which results in increased abundance of Thiobarbituric Acid Reactive Substances], in Kidney (PMID 39986364)
- Metformin inhibits the reaction [[[Dietary Fats co-treated with Sucrose] results in increased detection of oxidative stress] which results in increased abundance of Lipid Peroxides], in Kidney (PMID 39986364)
- Metformin inhibits the reaction [[[Dietary Fats co-treated with Sucrose] results in increased detection of oxidative stress] which results in increased abundance of Malondialdehyde], in Kidney (PMID 39986364)
- Metformin inhibits the reaction [[[Dietary Fats co-treated with Sucrose] results in increased detection of oxidative stress] which results in increased abundance of Thiobarbituric Acid Reactive Substances], in Kidney (PMID 39986364)
- [Sucrose co-treated with Copper deficiency] results in increased detection of oxidative stress, in Fetus (PMID 24593922)
- [Sucrose co-treated with Copper deficiency] results in decreased DNA methylation, in Placenta (PMID 24593922)
- [Dietary Fats co-treated with Sucrose] affects fatty acid metabolic process, in Serum (PMID 39986364)
- [Dietary Fats co-treated with Sucrose] affects fatty acid metabolic process, in Liver (PMID 39746502)
- [[Dietary Fats co-treated with Sucrose] affects fatty acid metabolic process] which results in increased abundance of Fatty Acids, Nonesterified, in Serum (PMID 39986364)
- [[Dietary Fats co-treated with Sucrose] affects fatty acid metabolic process] which results in increased abundance of Fatty Acids, Nonesterified, in Liver (PMID 39746502)
- gamma-sitosterol inhibits the reaction [[[Dietary Fats co-treated with Sucrose] affects fatty acid metabolic process] which results in increased abundance of Fatty Acids, Nonesterified], in Serum (PMID 39986364)
- Metformin inhibits the reaction [[[Dietary Fats co-treated with Sucrose] affects fatty acid metabolic process] which results in increased abundance of Fatty Acids, Nonesterified], in Serum (PMID 39986364)
- Metformin inhibits the reaction [[[Dietary Fats co-treated with Sucrose] affects fatty acid metabolic process] which results in increased abundance of Fatty Acids, Nonesterified], in Liver (PMID 39746502)
- oxymatrine inhibits the reaction [[[Dietary Fats co-treated with Sucrose] affects fatty acid metabolic process] which results in increased abundance of Fatty Acids, Nonesterified], in Liver (PMID 39746502)
- [Dietary Fats co-treated with Sucrose] results in increased fatty acid synthase activity, in Liver (PMID 39746502)
- [[Dietary Fats co-treated with Sucrose] results in increased fatty acid synthase activity] which results in increased activity of FASN protein, in Liver (PMID 39746502)
- Metformin inhibits the reaction [[Dietary Fats co-treated with Sucrose] results in increased fatty acid synthase activity], in Liver (PMID 39746502)
- Metformin inhibits the reaction [[[Dietary Fats co-treated with Sucrose] results in increased fatty acid synthase activity] which results in increased expression of and results in increased activity of FASN protein], in Liver (PMID 39746502)
- oxymatrine inhibits the reaction [[Dietary Fats co-treated with Sucrose] results in increased fatty acid synthase activity], in Liver (PMID 39746502)
- oxymatrine inhibits the reaction [[[Dietary Fats co-treated with Sucrose] results in increased fatty acid synthase activity] which results in increased activity of FASN protein], in Liver (PMID 39746502)
- [Dietary Fats co-treated with Sucrose] affects fructosamine biosynthetic process, in Serum (PMID 24338341)
- Quercetin affects the reaction [[Dietary Fats co-treated with Sucrose] affects fructosamine biosynthetic process], in Serum (PMID 24338341)
- [Dietary Fats co-treated with Sucrose] affects gluconeogenesis, in Serum (PMID 24338341)
- Quercetin affects the reaction [[Dietary Fats co-treated with Sucrose] affects gluconeogenesis], in Serum (PMID 24338341)
- [Dietary Fats co-treated with Sucrose] results in decreased glutathione peroxidase activity, in Kidney (PMID 39986364)
- gamma-sitosterol inhibits the reaction [[Dietary Fats co-treated with Sucrose] results in decreased glutathione peroxidase activity], in Kidney (PMID 39986364)
- Metformin inhibits the reaction [[Dietary Fats co-treated with Sucrose] results in decreased glutathione peroxidase activity], in Kidney (PMID 39986364)
- [Dietary Fats co-treated with Sucrose] results in decreased glutathione transferase activity, in Kidney (PMID 39986364)
- gamma-sitosterol inhibits the reaction [[Dietary Fats co-treated with Sucrose] results in decreased glutathione transferase activity], in Kidney (PMID 39986364)
- Metformin inhibits the reaction [[Dietary Fats co-treated with Sucrose] results in decreased glutathione transferase activity], in Kidney (PMID 39986364)
- [Dietary Fats co-treated with Sucrose] results in increased L-alanine:2-oxoglutarate aminotransferase activity, in Serum (PMID 39746502)
- Metformin inhibits the reaction [[Dietary Fats co-treated with Sucrose] results in increased L-alanine:2-oxoglutarate aminotransferase activity], in Serum (PMID 39746502)
- oxymatrine inhibits the reaction [[Dietary Fats co-treated with Sucrose] results in increased L-alanine:2-oxoglutarate aminotransferase activity], in Serum (PMID 39746502)
- [Dietary Fats co-treated with Sucrose] results in increased L-aspartate:2-oxoglutarate aminotransferase activity, in Serum (PMID 39746502)
- Metformin inhibits the reaction [[Dietary Fats co-treated with Sucrose] results in increased L-aspartate:2-oxoglutarate aminotransferase activity], in Serum (PMID 39746502)
- [Dietary Fats co-treated with Sucrose] results in increased leukocyte migration involved in inflammatory response, in Liver (PMID 39746502)
- Metformin inhibits the reaction [[Dietary Fats co-treated with Sucrose] results in increased leukocyte migration involved in inflammatory response], in Liver (PMID 39746502)
- oxymatrine inhibits the reaction [[Dietary Fats co-treated with Sucrose] results in increased leukocyte migration involved in inflammatory response], in Liver (PMID 39746502)
- Biological Products inhibits the reaction [[Dietary Fats co-treated with Sucrose] results in increased lipid droplet formation], in Liver (PMID 31175915)
- [Dietary Fats co-treated with Sucrose] results in increased lipid droplet formation, in Liver (PMID 31175915, 39746502)
- Metformin inhibits the reaction [[Dietary Fats co-treated with Sucrose] results in increased lipid droplet formation], in Liver (PMID 39746502)
- [Niacinamide co-treated with S-Adenosylmethionine co-treated with Hydralazine] inhibits the reaction [[Sucrose co-treated with Orotic Acid] results in increased lipid droplet formation], in Liver (PMID 33408299)
- oxymatrine inhibits the reaction [[Dietary Fats co-treated with Sucrose] results in increased lipid droplet formation], in Liver (PMID 39746502)
- Silymarin inhibits the reaction [[Dietary Fats co-treated with Sucrose] results in increased lipid droplet formation], in Liver (PMID 31175915)
- [Sucrose co-treated with Orotic Acid] results in increased lipid droplet formation, in Liver (PMID 33408299)
- [Dietary Fats co-treated with Sucrose] results in increased membrane lipid catabolic process, in Serum (PMID 30461321)
- [Dietary Fats co-treated with Sucrose] results in increased negative regulation of testosterone secretion, in Serum (PMID 30461321)
- gamma-sitosterol inhibits the reaction [[Dietary Fats co-treated with Sucrose] results in increased negative regulation of testosterone secretion], in Serum (PMID 30461321)
- [Niacinamide co-treated with S-Adenosylmethionine co-treated with Hydralazine] inhibits the reaction [[Sucrose co-treated with Orotic Acid] results in increased nicotinamide metabolic process], in Liver (PMID 33408299)
- [Niacinamide co-treated with S-Adenosylmethionine co-treated with Hydralazine] inhibits the reaction [[[Sucrose co-treated with Orotic Acid] results in increased nicotinamide metabolic process] which results in decreased abundance of Niacinamide], in Liver (PMID 33408299)
- [Sucrose co-treated with Orotic Acid] results in increased nicotinamide metabolic process, in Liver (PMID 33408299)
- [[Sucrose co-treated with Orotic Acid] results in increased nicotinamide metabolic process] which results in decreased abundance of N(1)-methyl-4-pyridone-5-carboxamide, in Liver (PMID 33408299)
- [[Sucrose co-treated with Orotic Acid] results in increased nicotinamide metabolic process] which results in decreased abundance of Niacinamide, in Liver (PMID 33408299)
- [Dietary Fats co-treated with Sucrose] affects nitric oxide metabolic process, in Serum (PMID 39986364)
- [Dietary Fats co-treated with Sucrose] affects nitric oxide metabolic process, in Tissues (PMID 39986364)
- [[Dietary Fats co-treated with Sucrose] affects nitric oxide metabolic process] which results in decreased abundance of Nitric Oxide, in Serum (PMID 39986364)
- [[Dietary Fats co-treated with Sucrose] affects nitric oxide metabolic process] which results in decreased abundance of Nitric Oxide, in Tissues (PMID 39986364)
- gamma-sitosterol inhibits the reaction [[[Dietary Fats co-treated with Sucrose] affects nitric oxide metabolic process] which results in decreased abundance of Nitric Oxide], in Serum (PMID 39986364)
- gamma-sitosterol inhibits the reaction [[[Dietary Fats co-treated with Sucrose] affects nitric oxide metabolic process] which results in decreased abundance of Nitric Oxide], in Tissues (PMID 39986364)
- Metformin inhibits the reaction [[[Dietary Fats co-treated with Sucrose] affects nitric oxide metabolic process] which results in decreased abundance of Nitric Oxide], in Serum (PMID 39986364)
- Metformin inhibits the reaction [[[Dietary Fats co-treated with Sucrose] affects nitric oxide metabolic process] which results in decreased abundance of Nitric Oxide], in Tissues (PMID 39986364)
- [Dietary Fats co-treated with Sucrose] affects phospholipid metabolic process, in Serum (PMID 39986364)
- [[Dietary Fats co-treated with Sucrose] affects phospholipid metabolic process] which results in increased abundance of Phospholipids, in Serum (PMID 39986364)
- gamma-sitosterol inhibits the reaction [[[Dietary Fats co-treated with Sucrose] affects phospholipid metabolic process] which results in increased abundance of Phospholipids], in Serum (PMID 39986364)
- Metformin inhibits the reaction [[[Dietary Fats co-treated with Sucrose] affects phospholipid metabolic process] which results in increased abundance of Phospholipids], in Serum (PMID 39986364)
- [Dietary Fats co-treated with Sucrose] results in increased positive regulation of fatty acid biosynthetic process, in Serum (PMID 30461321)
- gamma-sitosterol inhibits the reaction [[Dietary Fats co-treated with Sucrose] results in increased positive regulation of fatty acid biosynthetic process], in Serum (PMID 30461321)
- [Dietary Fats co-treated with Sucrose] results in increased positive regulation of hydrogen peroxide biosynthetic process, in Adipose Tissue (PMID 30461321)
- gamma-sitosterol inhibits the reaction [[Dietary Fats co-treated with Sucrose] results in increased positive regulation of hydrogen peroxide biosynthetic process], in Adipose Tissue (PMID 30461321)
- [Dietary Fats co-treated with Sucrose] results in increased positive regulation of insulin secretion, in Serum (PMID 30461321)
- gamma-sitosterol inhibits the reaction [[Dietary Fats co-treated with Sucrose] results in increased positive regulation of insulin secretion], in Serum (PMID 30461321)
- [Sucrose co-treated with Tobacco Smoke Pollution] results in decreased positive regulation of insulin secretion, in Plasma (PMID 27470987)
- Sucrose results in increased positive regulation of insulin secretion, in Plasma (PMID 27470987)
- Tobacco Smoke Pollution inhibits the reaction [Sucrose results in increased positive regulation of insulin secretion], in Plasma (PMID 27470987)
- [Dietary Fats co-treated with Sucrose] results in increased positive regulation of triglyceride biosynthetic process, in Serum (PMID 30461321)
- gamma-sitosterol inhibits the reaction [[Dietary Fats co-treated with Sucrose] results in increased positive regulation of triglyceride biosynthetic process], in Serum (PMID 30461321)
- [Sucrose co-treated with Tobacco Smoke Pollution] results in increased positive regulation of triglyceride biosynthetic process, in Plasma (PMID 27470987)
- Sucrose inhibits the reaction [Tobacco Smoke Pollution results in decreased positive regulation of triglyceride biosynthetic process], in Plasma (PMID 27470987)
- Sucrose results in increased positive regulation of triglyceride biosynthetic process, in Plasma (PMID 27470987)
- [Dietary Fats co-treated with Sucrose] results in increased response to oxidative stress, in Adipose Tissue (PMID 30461321)
- gamma-sitosterol inhibits the reaction [[Dietary Fats co-treated with Sucrose] results in increased response to oxidative stress], in Adipose Tissue (PMID 30461321)
- [Dietary Fats co-treated with Sucrose] results in decreased superoxide dismutase activity, in Kidney (PMID 39986364)
- gamma-sitosterol inhibits the reaction [[Dietary Fats co-treated with Sucrose] results in decreased superoxide dismutase activity], in Kidney (PMID 39986364)
- Metformin inhibits the reaction [[Dietary Fats co-treated with Sucrose] results in decreased superoxide dismutase activity], in Kidney (PMID 39986364)
- Biological Products inhibits the reaction [[Dietary Fats co-treated with Sucrose] results in increased triglyceride biosynthetic process], in Serum (PMID 31175915)
- [Dietary Fats co-treated with Sucrose] results in increased triglyceride biosynthetic process, in Serum (PMID 31175915)
- Silymarin inhibits the reaction [[Dietary Fats co-treated with Sucrose] results in increased triglyceride biosynthetic process], in Serum (PMID 31175915)
- [Niacinamide co-treated with S-Adenosylmethionine co-treated with Hydralazine] inhibits the reaction [[Sucrose co-treated with Orotic Acid] results in decreased triglyceride homeostasis], in Liver (PMID 33408299)
- [Niacinamide co-treated with S-Adenosylmethionine co-treated with Hydralazine] inhibits the reaction [[[Sucrose co-treated with Orotic Acid] results in decreased triglyceride homeostasis] which results in increased abundance of Triglycerides], in Liver (PMID 33408299)
- [Sucrose co-treated with Orotic Acid] results in decreased triglyceride homeostasis, in Liver (PMID 33408299)
- [[Sucrose co-treated with Orotic Acid] results in decreased triglyceride homeostasis] which results in increased abundance of Triglycerides, in Liver (PMID 33408299)
- [Dietary Fats co-treated with Sucrose] affects triglyceride metabolic process, in Serum (PMID 39746502, 39986364)
- [Dietary Fats co-treated with Sucrose] affects triglyceride metabolic process, in Liver (PMID 39746502)
- [[Dietary Fats co-treated with Sucrose] affects triglyceride metabolic process] which results in increased abundance of Triglycerides, in Serum (PMID 39746502, 39986364)
- [[Dietary Fats co-treated with Sucrose] affects triglyceride metabolic process] which results in increased abundance of Triglycerides, in Liver (PMID 39746502)
- gamma-sitosterol inhibits the reaction [[[Dietary Fats co-treated with Sucrose] affects triglyceride metabolic process] which results in increased abundance of Triglycerides], in Serum (PMID 39986364)
- Metformin inhibits the reaction [[[Dietary Fats co-treated with Sucrose] affects triglyceride metabolic process] which results in increased abundance of Triglycerides], in Serum (PMID 39746502, 39986364)
- Metformin inhibits the reaction [[[Dietary Fats co-treated with Sucrose] affects triglyceride metabolic process] which results in increased abundance of Triglycerides], in Liver (PMID 39746502)
- oxymatrine inhibits the reaction [[[Dietary Fats co-treated with Sucrose] affects triglyceride metabolic process] which results in increased abundance of Triglycerides], in Serum (PMID 39746502)
- oxymatrine inhibits the reaction [[[Dietary Fats co-treated with Sucrose] affects triglyceride metabolic process] which results in increased abundance of Triglycerides], in Liver (PMID 39746502)
